Organism: Shewanella pealeana (strain ATCC 700345 / ANG-SQ1)

Member: D-alanine--D-alanine ligase, gene ddl (Spea_2422), UniProt A8H5A5, EC 6.3.2.4
  2 D-alanine + ATP = D-alanyl-D-alanine + ADP + phosphate + H(+) [RHEA:11224]
  Cofactors: Mg(2+), Mn(2+)
  Location: Cytoplasm
  Function: Cell wall formation.
  Evidence for the pathway: by sequence model
Member: Phospho-N-acetylmuramoyl-pentapeptide-transferase, gene mraY (Spea_3814), UniProt A8H987, EC 2.7.8.13
  UDP-N-acetyl-alpha-D-muramoyl-L-alanyl-gamma-D-glutamyl-meso-2,6-diaminopimeloyl-D-alanyl-D-alanine + di-trans,octa-cis-undecaprenyl phosphate = di-trans,octa-cis-undecaprenyl diphospho-N-acetyl-alpha-D-muramoyl-L-alanyl-D-glutamyl-meso-2,6-diaminopimeloyl-D-alanyl-D-alanine + UMP [RHEA:28386]
  Cofactors: Mg(2+)
  Location: Cell inner membrane; Multi-pass membrane protein
  Evidence for the pathway: by sequence model
Member: UDP-N-acetylglucosamine 1-carboxyvinyltransferase, gene murA (Spea_3603), UniProt A8H8M9, EC 2.5.1.7
  phosphoenolpyruvate + UDP-N-acetyl-alpha-D-glucosamine = UDP-N-acetyl-3-O-(1-carboxyvinyl)-alpha-D-glucosamine + phosphate [RHEA:18681]
  Location: Cytoplasm
  Evidence for the pathway: by sequence model
Member: UDP-N-acetylmuramate--L-alanine ligase, gene murC (Spea_3810), UniProt A8H983, EC 6.3.2.8
  UDP-N-acetyl-alpha-D-muramate + L-alanine + ATP = UDP-N-acetyl-alpha-D-muramoyl-L-alanine + ADP + phosphate + H(+) [RHEA:23372]
  Location: Cytoplasm
  Function: Cell wall formation.
  Evidence for the pathway: by sequence model
Member: UDP-N-acetylglucosamine--N-acetylmuramyl-(pentapeptide) pyrophosphoryl-undecaprenol N-acetylglucosamine transferase, gene murG (Spea_3811), UniProt A8H984, EC 2.4.1.227
  di-trans,octa-cis-undecaprenyl diphospho-N-acetyl-alpha-D-muramoyl-L-alanyl-D-glutamyl-meso-2,6-diaminopimeloyl-D-alanyl-D-alanine + UDP-N-acetyl-alpha-D-glucosamine = di-trans,octa-cis-undecaprenyl diphospho-[N-acetyl-alpha-D-glucosaminyl-(1->4)]-N-acetyl-alpha-D-muramoyl-L-alanyl-D-glutamyl-meso-2,6-diaminopimeloyl-D-alanyl-D-alanine + UDP + H(+) [RHEA:31227]
  Location: Cell inner membrane; Peripheral membrane protein; Cytoplasmic side
  Function: Cell wall formation. Catalyzes the transfer of a GlcNAc subunit on undecaprenyl-pyrophosphoryl-MurNAc-pentapeptide (lipid intermediate I) to form undecaprenyl-pyrophosphoryl-MurNAc-(pentapeptide)GlcNAc (lipid intermediate II).
  Evidence for the pathway: by sequence model
Member: Glutamate racemase, gene murI (Spea_0165), UniProt A8GYV7, EC 5.1.1.3
  L-glutamate = D-glutamate [RHEA:12813]
  Function: Provides the (R)-glutamate required for cell wall biosynthesis.
  Evidence for the pathway: by sequence model

Pathway: peptidoglycan biosynthesis (cell wall biogenesis) in Shewanella pealeana (strain ATCC 700345 / ANG-SQ1).
